2-(dihydroxymethyl)furan (cpd34159) in ModelSEED biochemistry

formula C5H6O3, charge 0, mass 114.101; SMILES OC(O)c1ccco1; InChIKey IZWIQVOZAJLLOH-UHFFFAOYSA-N

MetaCyc CPD-17104

Consumed in:
- O2 + 2-(dihydroxymethyl)furan => H2O2 + H+ + 2-Furoate (rxn42440)
- 2-(dihydroxymethyl)furan => H2O + Furfural (rxn43364)